A compound

Properties
  Formula: C15H22N7O9P
  Exact mass: 475.1217
  Mol weight: 475.35

This compound is (2S)-5-[(5'-Adenylyl)oxy]-5-imino-2-aminopentanoate.
KEGG compound C23113
